MNXR123117: transport of N-acetyl-D-muramate

Reaction: N-acetyl-beta-D-muramate 6-phosphate [side 1] + an [HPr]-L-histidine [side 1] = an [HPr protein]-Npi-phospho-L-histidine [side 1] + N-acetyl-D-muramate [side 2]
Mass and charge balanced. Transport between compartments.
EC numbers: 2.7.1.192 (protein-N(pi)-phosphohistidine--N-acetylmuramate phosphotransferase)

The same reaction in each source database:
- MetaCyc RXN0-17 (transport of N-acetyl-D-muramate): an [HPr protein]-Npi-phospho-L-histidine [inside] + N-acetyl-D-muramate [outside] => N-acetyl-D-muramate 6-phosphate [inside] + an [HPr]-L-histidine [inside]
